Regulated entity: PER1
Type: protein
Organism: Homo sapiens
Identifier: O15534
Protein name: Period circadian protein homolog 1

Curated causal relations that act on it:
1. TNPO1 (Transportin-1) up-regulates the activity of PER1 by relocalization.
  Evidence (PMID 29377895; Homo sapiens): The non-classical nuclear import carrier Transportin 1 modulates circadian rhythms through its effect on PER1 nuclear localization
2. ARNTL (Basic helix-loop-helix ARNT-like protein 1) increases the expression of PER1 by transcriptional regulation (indirect).
  Evidence (PMID 22750052): Mammalian clocks are primarily based on a transcription and translation feedback loop in which a heterodimeric complex of the transcription factors CLOCK (circadian locomotor output cycles kaput) and BMAL1 (brain and muscle Arnt-like protein 1) activates the expression of its own repressors, the period (PER1-3) and cryptochrome (CRY1,2) proteins.
3. BMAL1/NPAS2 (complex: CLOCK, NPAS2) increases the expression of PER1 by transcriptional regulation.
  Evidence (PMID 20817722; Homo sapiens): The mammalian clock is regulated at the cellular level by a transcriptional/translational feedback loop. BMAL1/clock (or NPAS2) heterodimers activate the expression of the period (PER) and cryptochrome (CRY) genes acting as transcription factors directed to the PER and CRY promoters via E-box elements.
4. CLOCK (Circadian locomoter output cycles protein kaput) increases the expression of PER1 by transcriptional regulation (indirect).
  Evidence (PMID 22750052): Mammalian clocks are primarily based on a transcription and translation feedback loop in which a heterodimeric complex of the transcription factors CLOCK (circadian locomotor output cycles kaput) and BMAL1 (brain and muscle Arnt-like protein 1) activates the expression of its own repressors, the period (PER1-3) and cryptochrome (CRY1,2) proteins.
5. CLOCK/BMAL1 (complex: ARNTL, CLOCK) increases the expression of PER1 by transcriptional regulation (indirect).
  Evidence (PMID 22750052): Mammalian clocks are primarily based on a transcription and translation feedback loop in which a heterodimeric complex of the transcription factors CLOCK (circadian locomotor output cycles kaput) and BMAL1 (brain and muscle Arnt-like protein 1) activates the expression of its own repressors, the period (PER1-3) and cryptochrome (CRY1,2) proteins.
6. NR3C1 (Glucocorticoid receptor) increases the expression of PER1 by transcriptional regulation.
  Evidence (PMID 19805059; Homo sapiens): GR directly regulates transcription of circadian clock components in mouse and human primary MSCs. Per2, E4bp4, Per1, and Timeless rapidly respond to glucocorticoid stimulation. Primary glucocorticoid receptor (GR) target genes are those at which GR occupies a nearby genomic glucocorticoid response element (GRE) and regulates target gene transcription
7. CSNK1A1 (Casein kinase I isoform alpha) destabilizes PER1 by phosphorylation.
  Evidence (PMID 21179498; Homo sapiens): CKIα-Dependent Phosphorylation and Degradation of PER1.
8. CSNK1D (Casein kinase I isoform delta) destabilizes PER1 by phosphorylation.
  Evidence (PMID 11865049; Mus musculus): We show here that mPer proteins, negative limbs of the autoregulatory loop, are specific substrates for CKIepsilon and CKIdelta. The CKI phosphorylation of mPer1 and mPer3 proteins results in their rapid degradation, which is dependent on the ubiquitin-proteasome pathway.
  Evidence (PMID 11165242; Homo sapiens): Human casein kinase Idelta phosphorylation of human circadian clock proteins period 1 and 2. We have now extended our previous studies to show that human casein kinase Idelta (hCKIdelta), the closest homologue to hCKIepsilon, associates with and phosphorylates hPER1 and causes protein instability. Furthermore, we observed that both hCKIdelta and hCKIepsilon phosphorylated and caused protein instability of human period 2 protein (hPER2).
9. CSNK1E (Casein kinase I isoform epsilon) down-regulates PER1 by phosphorylation.
  Evidence (PMID 15917222; Homo sapiens): Ck1_ and ck1_2 can promote proteasome-dependent per1 degradation in mammalian tissue culture cells, and their removal by rnai leads to an increased abundance of per1.
10. CSNK1E (Casein kinase I isoform epsilon) destabilizes PER1 by phosphorylation.
  Evidence (PMID 11865049; Mus musculus): We show here that mPer proteins, negative limbs of the autoregulatory loop, are specific substrates for CKIepsilon and CKIdelta. The CKI phosphorylation of mPer1 and mPer3 proteins results in their rapid degradation, which is dependent on the ubiquitin-proteasome pathway.
11. CSNK1G2 (Casein kinase I isoform gamma-2) down-regulates PER1 by phosphorylation.
  Evidence (PMID 15917222; Homo sapiens): Ck1_ and ck1_2 can promote proteasome-dependent per1 degradation in mammalian tissue culture cells, and their removal by rnai leads to an increased abundance of per1.
12. NFIL3 (Nuclear factor interleukin-3-regulated protein) represses the expression of PER1 by transcriptional regulation.
  Evidence (PMID 11316793; Homo sapiens): E4BP4, a basic leucine zipper transcription factor, contains a DNA-binding domain closely related to DBP, HLF, and TEF, which are PAR proteins. Here, we show that the phase of e4bp4 mRNA rhythm is opposite to that of the dbp, hlf, and tef rhythms in the suprachiasmatic nucleus (SCN), the mammalian circadian center, and the liver. The protein levels of E4BP4 and DBP also fluctuate in almost the opposite phase. All PAR proteins activate, whereas E4BP4 suppresses the mPer1 promoter through the same sequence
13. BTRC (F-box/WD repeat-containing protein 1A) down-regulates PER1 by ubiquitination.
  Evidence (PMID 15917223; Homo sapiens): We have found that per1 interacts with both _-trcp1 and _-trcp2 in a manner that depends on casein kinase 1 activity, and depletion of both _-trcp1 and _-trcp2 by rnai leads to dramatic stabilization of per1
14. FBXW11 (F-box/WD repeat-containing protein 11) down-regulates PER1 by ubiquitination.
  Evidence (PMID 15917223; Homo sapiens): We have found that per1 interacts with both _-trcp1 and _-trcp2 in a manner that depends on casein kinase 1 activity, and depletion of both _-trcp1 and _-trcp2 by rnai leads to dramatic stabilization of per1